# Fibromyxosarcoma
Organism: Homo sapiens
Source: DisGeNet, disease

Members (3):
CREB3L1, CREB3L2, FUS